dinoflagellate-luciferin:oxygen 13-oxidoreductase
KEGG reaction R09571

Equation
Dinoflagellate luciferin + Oxygen <=> Oxidized dinoflagellate luciferin + H2O + hn

Compounds
H2O (C00001, H2O)
Oxygen (C00007, O2)
hn (C00205)
Dinoflagellate luciferin (C19704, C33H40N4O6)
Oxidized dinoflagellate luciferin (C19705, C33H38N4O7)

Substrate-product pairs
Dinoflagellate luciferin / Oxidized dinoflagellate luciferin (RC02570)

Enzymes
dinoflagellate luciferase (EC 1.13.12.18)

Cross-references
RHEA: 28778
